# (2Z,6E)-Hedycaryol
KEGG compound C21715
Also called: (1E,4Z,7R)-Germacra-1(10),4-dien-11-ol

Reactions:
* trans,trans-Farnesyl diphosphate + H2O <=> (2Z,6E)-Hedycaryol + Diphosphate (R11852, EC 4.2.3.187)
